MNXR101335: D-mannose aldose-ketose-isomerase

Reaction: D-mannose (MNXM1364107) = Beta-D-fructose (MNXM729618)
Not balanced or not checked.

The same reaction in each source database:
- BiGG MAKI (D-mannose aldose-ketose-isomerase): Beta-D-fructose = D-Mannose
